GMC2 (SGD:S000004437)
Organism: Saccharomyces cerevisiae S288C
Type: Gene Ontology causal activity model

Annotated activities:
- GMC2 acts in synaptonemal complex organization [mutant phenotype: PMID 23326245]
- GMC2 acts in protein sumoylation [mutant phenotype: PMID 23326245]
- GMC2 has no recorded molecular function [no data found: GO_REF:0000015]
- GMC2 acts in reciprocal meiotic recombination [mutant phenotype: PMID 23326245]
- GMC2 acts in meiotic cell cycle [genetic interaction: PMID 22194413]
Other statements:
- GMC2 (located in synaptonemal complex) [direct assay: PMID 23326245]